Increased, Plasma HCY level
Key event 1665, AOP-Wiki

Level of organisation: Tissue
Upstream events: Increased Homocysteine level
Downstream events: Induced, dysfunction of microcirculation

Part of:
- Inhibition of Cystathionine Beta synthase leading to impaired the early development of anterior-posterior axis (AOP 301, as key event)